MNXR113291: (2E,6E)-farnesyl-diphosphate diphosphate-lyase (cyclizing, delta-guaiene-forming)

Reaction: diphosphate + delta-guaiene = (2E,6E)-farnesyl diphosphate
Mass and charge balanced.
Compounds:
- diphosphate (MNXM11; chebi:33019), HO7P2, charge -3, SMILES [H]OP(=O)([O-])OP(=O)([O-])[O-]
- delta-guaiene (MNXM4564; chebi:63447), C15H24, charge 0, SMILES C=C(C)[C@@H]1CCC(C)=C2CC[C@H](C)[C@@H]2C1
- (2E,6E)-farnesyl diphosphate (MNXM1363833; chebi:175763), C15H25O7P2, charge -3, SMILES CC(C)=CCC/C(C)=C/CC/C(C)=C/COP(=O)([O-])OP(=O)([O-])[O-]
EC numbers: 4.2.3.93 (delta-guaiene synthase)

The same reaction in each source database:
- KEGG R09893 ((2E,6E)-farnesyl-diphosphate diphosphate-lyase (cyclizing, delta-guaiene-forming)): trans,trans-Farnesyl diphosphate <=> delta-Guaiene + Diphosphate
- MetaCyc RXN-12822: (2E,6E)-farnesyl diphosphate => delta-guaiene + diphosphate
- Rhea 31831: (2E,6E)-farnesyl diphosphate = delta-guaiene + diphosphate
- ModelSEED rxn16731 ((2E,6E)-farnesyl-diphosphate diphosphate-lyase (cyclizing, delta-guaiene-forming); R09893; alpha-bulnesene synthase; delta-guaiene synthase): Farnesyldiphosphate = PPi + H+ + delta-Guaiene
